# timapiprant
Type: synthetic organic

Targets:
DP2 receptor [PTGDR2] (antagonist, selective; pKi 7.9; human; PMID 22106101)
DP2 receptor [Ptgdr2] (antagonist; pKi 8.5; rat; PMID 22106101)